PRKCH
Type: protein
Organism: Homo sapiens
Identifier: P24723
Protein name: Protein kinase C eta type

Targets:
- PRKCH stabilizes MCL1 (indirect). PMID 28939105
- PRKCH up-regulates ANXA1 by phosphorylation at Ser27. PMID 24103589
- PRKCH up-regulates the activity of GSTP1 by phosphorylation at Ser43, Ser185. PMID 15604283
- PRKCH up-regulates the activity of MAPK1 by phosphorylation. PMID 28939105
- PRKCH up-regulates PRKD1 by phosphorylation at Ser742, Ser738. PMID 10197446
- PRKCH up-regulates PRKD2 by phosphorylation at Ser710, Ser706, Ser876. PMID 12058027
- PRKCH up-regulates the activity of PRKD2 by phosphorylation at Ser710, Ser706, Ser876. PMID 12058027
- PRKCH up-regulates the activity of PTPN7 by phosphorylation at Ser246. PMID 16479000
- PRKCH down-regulates GSK3A by phosphorylation at Ser21. PMID 11884598
- PRKCH down-regulates GSK3B by phosphorylation at Ser9. PMID 19836308
- PRKCH down-regulates the activity of NOS3 by phosphorylation at Thr495. PMID 24379783
- PRKCH acts, with unknown effect, on ITGB2 by phosphorylation at Ser745, Thr758. PMID 11700305
- PRKCH acts, with unknown effect, on PTPN11 by phosphorylation at Ser595, Ser576. PMID 11781100